# Lag3
Organism: Homo sapiens
Source: ICELLNET complex, subfamily

Members (15):
- CLEC4G, FGL1, HLA-DPA1, HLA-DPB1, HLA-DQA1, HLA-DQA2, HLA-DQB1, HLA-DQB2, HLA-DRA, HLA-DRB1, HLA-DRB3, HLA-DRB4, HLA-DRB5, LAG3, LGALS3